# demethylsterigmatocystin 6-O-methyltransferase
EC 2.1.1.109
Class: Transferases > Transferring one-carbon groups > Methyltransferases
Systematic name: S-adenosyl-L-methionine:6-demethylsterigmatocystin 6-O-methyltransferase
Also called: demethylsterigmatocystin methyltransferase; O-methyltransferase I

[Reaction]
S-adenosyl-L-methionine + 6-demethylsterigmatocystin = S-adenosyl-L-homocysteine + sterigmatocystin

[Reactions in KEGG]
S-Adenosyl-L-methionine + Dihydrodemethylsterigmatocystin <=> S-Adenosyl-L-homocysteine + Dihydrosterigmatocystin (R10403)
S-Adenosyl-L-methionine + 6-Demethylsterigmatocystin <=> S-Adenosyl-L-homocysteine + Sterigmatocystin (R03112)

[Substrates]
S-adenosyl-L-methionine; 6-demethylsterigmatocystin

[Products]
S-adenosyl-L-homocysteine; sterigmatocystin

[Pathways]
Aflatoxin biosynthesis (map00254)
Metabolic pathways (map01100)
Biosynthesis of secondary metabolites (map01110)

[Comment]
Dihydrodemethylsterigmatocystin can also act as acceptor. Involved in the biosynthesis of aflatoxins in fungi.

[Orthologs]
demethylsterigmatocystin 6-O-methyltransferase (OMTB, dmtA, K17649)

[History]
EC 2.1.1.109 created 1992

[References]
Yabe K et al. Two distinct O-methyltransferases in aflatoxin biosynthesis. Appl Environ Microbiol 55:2172-7 (1989) PMID:2802602
